Organisms with evidence: Pseudomonas aeruginosa, Escherichia coli str. K-12 substr. MG1655, Methanococcus aeolicus, Saccharomyces cerevisiae, Bacillus subtilis, Homo sapiens, Streptomyces avermitilis, Rattus norvegicus, Pseudomonas fluorescens, Bos taurus, Pseudomonas putida
Source: MetaCyc

Reactions in order:
1. L-valine + 2-oxoglutarate <=> L-glutamate + 3-methyl-2-oxobutanoate (EC 2.6.1.42)
   enzyme: L-valine:2-oxoglutarate aminotransferase [Pseudomonas aeruginosa], encoded by ilvE (PA5013); cofactors: pyridoxal 5'-phosphate
   enzyme: branched chain amino acid transaminase, gene not recorded; inhibited by 3-methyl-2-oxobutanoate, (S)-3-methyl-2-oxopentanoate, 4-methyl-2-oxopentanoate
   enzyme: valine transaminase [Escherichia coli], encoded by ilvE (b3770); cofactors: pyridoxal 5'-phosphate; located in cytosol
   enzyme: L-valine:2-oxoglutarate aminotransferase [Methanococcus aeolicus], encoded by ilvE (A6UWA0)
   enzyme: L-valine:2-oxoglutarate aminotransferase [Saccharomyces cerevisiae], encoded by BAT1 (YHR208W)
2. 3-methyl-2-oxobutanoate + coenzyme A + NAD+ => isobutanoyl-CoA + CO2 + NADH (EC 1.2.1.25)
   enzyme: 2-oxoisovalerate dehydrogenase [Bacillus subtilis], encoded by bfmBAB (BSU24040) + bfmBAA (BSU24050) + bfmBB (BSU24030) + pdhD (BSU14610)
   enzyme: 3-methyl-2-oxobutanoate dehydrogenase [Homo sapiens], encoded by BCKDHB (P21953) + BCKDHA (P12694) + DBT (P11182) + DLD (P09622)
3. isobutanoyl-CoA + an oxidized electron-transfer flavoprotein + H+ => methylacrylyl-CoA + a reduced electron-transfer flavoprotein (EC 1.3.8.5)
   enzyme: isobutyryl-CoA:FAD oxidoreductase [Streptomyces avermitilis], encoded by acdH (Q9XCG5)
   enzyme: isobutyryl-CoA:FAD oxidoreductase [Rattus norvegicus], encoded by Acadsb (P70584); cofactors: FAD; inhibited by (E)-2-methylcrotonoyl-CoA (competitive), p-hydroxymercuribenzoate, N-ethylmaleimide
4. methylacrylyl-CoA + H2O <=> (S)-3-hydroxy-isobutanoyl-CoA (EC 4.2.1.150)
   enzyme: enoyl-CoA hydratase [Pseudomonas fluorescens], encoded by ech (Q51969)
   enzyme: 3-hydroxy-isobutyryl-CoA hydro-lyase [Bos taurus], encoded by ECHS1 (Q58DM8)
5. (S)-3-hydroxy-isobutanoyl-CoA + H2O => (S)-3-hydroxy-isobutanoate + H+ + coenzyme A (EC 3.1.2.4)
   enzyme: 3-hydroxyisobutyryl-CoA hydrolase [Rattus norvegicus], encoded by Hibch (Q5XIE6)
6. (S)-3-hydroxy-isobutanoate + NAD+ => H+ + NADH + (S)-methylmalonate-semialdehyde (EC 1.1.1.31)
   enzyme: 3-hydroxyisobutyrate dehydrogenase [Pseudomonas putida], encoded by mmsB (Q76KL5); inhibited by Ag+, p-chloromercuribenzoate, Hg2+
7. (S)-methylmalonate-semialdehyde + L-glutamate <=> (S)-3-amino-2-methylpropanoate + 2-oxoglutarate (EC 2.6.1.22)
   enzyme: 4-aminobutyrate aminotransferase, mitochondrial [Homo sapiens], encoded by ABAT (P80404); located in mitochondrial lumen
8. (S)-methylmalonate-semialdehyde + coenzyme A + NAD+ + H2O => propanoyl-CoA + hydrogencarbonate + NADH + H+ (EC 1.2.1.27)
   enzyme: methylmalonate-semialdehyde dehydrogenase [Pseudomonas aeruginosa], encoded by mmsA (PA3570)
   enzyme: methylmalonate-semialdehyde dehydrogenase, encoded by dntE (Q8VUC5)
   follows step 6

Genes (19): ilvE, BAT1, bfmBAB, bfmBAA, bfmBB, pdhD, BCKDHB, BCKDHA, DBT, DLD, acdH, Acadsb, ech, ECHS1, Hibch, mmsB, ABAT, mmsA, dntE

This is the pathway L-valine degradation I

Identifier: VALDEG-PWY
Pathway class: L-valine Degradation
Linked pathways: 3-methyl-2-oxobutanoate -> phosphopantothenate biosynthesis I
Expected taxonomic range: Eukaryota; Actinobacteria; Pseudomonadota; Bacillota
